Pathway: urea degradation
Organism: Actinobacillus pleuropneumoniae serotype 7 (strain AP76)

Class: Nitrogen metabolism

Sub-pathway: CO(2) and NH(3) from urea (urease route)
Step 1 of 1: Urease subunit gamma, gene ureA (APP7_1680), UniProt B3H2L5, EC 3.5.1.5
  urea + 2 H2O + H(+) = hydrogencarbonate + 2 NH4(+) [RHEA:20557]
  Location: Cytoplasm
  Evidence for the pathway: by sequence model
Step 1 of 1: Urease subunit beta, gene ureB (APP7_1679), UniProt B3H2L4, EC 3.5.1.5
  urea + 2 H2O + H(+) = hydrogencarbonate + 2 NH4(+) [RHEA:20557]
  Location: Cytoplasm
  Evidence for the pathway: by sequence model
Step 1 of 1: Urease subunit alpha, gene ureC (APP7_1678), UniProt B3H2L3, EC 3.5.1.5
  urea + 2 H2O + H(+) = hydrogencarbonate + 2 NH4(+) [RHEA:20557]
  Cofactors: Ni cation
  Location: Cytoplasm
  Evidence for the pathway: by sequence model
